Kinase: CHEK1 (checkpoint kinase 1)
Organism: Homo sapiens
Source: PhosphoSitePlus kinase-substrate dataset
Notation: residue and position, then seven residues on each side, with modifiable residues in lower case

Substrates (149):
- ZNF638 (zinc finger protein 638): S375 GsKkNYQsQADIPIr (in vitro)
- EPRS1 (glutamyl-prolyl-tRNA synthetase 1): S910 VLFDkVAsQGEVVRK in WHEP-TRS (in vitro)
- YBX1 (Y-box binding protein 1): T80 GFINRNDtkEDVFVH in CSD (in vitro)
- OGT (O-linked N-acetylglucosamine (GlcNAc) transferase): S20 EPTkRMLsFQGLAEL (in vivo and in vitro)
- RBM14 (RNA binding motif protein 14): S627 sQLsFRRsPtKssLD (in vitro); S618 LsDyrRLsEsQLsFR (in vitro); T629 LsFRRsPtKssLDyR (in vitro)
- SLTM (SAFB like transcription modulator): S748 WsENKkLsLDtDARF (in vitro); S815 TARREDPsFERYPKN (in vitro)
- YBX3 (Y-box binding protein 3): T112 GFINRNDtkEDVFVH in CSD (in vitro)
- CDC25A (cell division cycle 25A): S76 SNLQRMGssEstDsG (in vivo and in vitro); S124 PALkRSHsDsLDHDI in M-inducer_phosp (in vivo and in vitro); S178 LFTQRQNsAPARMLs in M-inducer_phosp (in vivo and in vitro); T507 KFRTKSRtWAGEKsK (in vivo and in vitro); S279 VLKRPErsQEEsPPG in M-inducer_phosp (in vivo and in vitro); S293 GSTKrRKsMsGASPk in M-inducer_phosp (in vivo and in vitro)
- DDX19A (DEAD-box helicase 19A): S92 sPLYSVksFEELRLK (in vitro)
- NCBP3 (nuclear cap binding subunit 3): S100 AkRFHFRsEVNLAQR (in vitro)
- ADD1 (adducin 1): S726 KKKFRtPsFLKKsKK (in vitro)
- SETMAR (SET and mariner transposase domain methyltransferase): S508 LYDNRRRsAQWLDQE in Transposase_1 (in vivo and in vitro)
- MKI67 (marker of proliferation Ki-67): T1764 RsLRkADtEEEFLAF in KI67R (in vitro)
- ERRFI1 (ERBB receptor feedback inhibitor 1): S302 KPDYRRWsAEVTSST (in vivo and in vitro); S251 RRLRRsHsGPAGsFN (in vivo and in vitro)
- RB1 (RB transcriptional corepressor 1): S612 MyLsPVRsPKKKGsT (in vitro)
- TRIM28 (tripartite motif containing 28): S473 sGVkRsRsGEGEVsG (in vitro)
- POP4 (POP4 ribonuclease P/MRP subunit): S10 SVIyHALsQkEANDs (in vitro)
- TP53 (tumor protein p53): S37 NVLsPLPsQAMDDLM in TAD2 (in vivo and in vitro); T387 HkkLMFktEGPDsD_ (in vivo and in vitro); T18 EPPLsQEtFsDLWkL in P53_TAD (in vitro); S20 PLsQEtFsDLWkLLP in P53_TAD (in vivo and in vitro); S378 skkGQstsRHkkLMF (in vitro); S15 PsVEPPLsQEtFsDL in P53_TAD (in vivo and in vitro)
- CDC25B (cell division cycle 25B): S563 tFRLKTRsWAGERSR (in vitro); S230 AFAQRPssAPDLMCL in M-inducer_phosp (in vivo and in vitro)
- MAD2L1 (mitotic arrest deficient 2 like 1): S185 sEEVRLRsFtTTIHk in HORMA (in vitro); T187 EVRLRsFtTTIHkVN in HORMA (in vitro)
- MINK1 (misshapen like kinase 1): T280 TYLSRPPtEQLLKFP in Pkinase (in vitro)
- BAZ1A (bromodomain adjacent to zinc finger domain 1A): S1320 RSLRkINsAPPtETk (in vitro)
- CLSPN (claspin): T916 DELLDLCtGKFTsQA (in vivo and in vitro)
- IDI1 (isopentenyl-diphosphate delta isomerase 1): S55 GLLHRAFsVFLFNTE in NUDIX (in vitro)
- EBNA1BP2 (EBNA1 binding protein 2): T182 kYGKkVQtEVLQkRQ in Ebp2 (in vitro)
- SEPTIN7 (septin 7): T228 kIyEFPEtDDEEENk in Septin (in vitro)
- PRRC2C (proline rich coiled-coil 2C): S661 QPRPAVLsGyFkQFQ (in vitro)
- TLK1 (tousled like kinase 1): S743 PHMRRsNssGNLHMA (in vivo and in vitro); S679 KPFGHNQsQQDILQE in Pkinase (in vitro)
- RPL13 (ribosomal protein L13): T170 KEKARVItEEEkNFk in Ribosomal_L13e (in vitro)
- LIG1 (DNA ligase 1): S76 EEEDEALsPAkGQKP (in vitro)
- RAD51 (RAD51 recombinase): T309 LRKGRGEtRICKIyD in Rad51 (in vivo and in vitro)
- RBM28 (RNA binding motif protein 28): S122 RLIIRNLsFKCSEDD in RRM_1 (in vivo)
- E2F3 (E2F transcription factor 3): S124 PALGrGGsGGGGGPP (in vivo and in vitro)
- CHD7 (chromodomain helicase DNA binding protein 7): T1227 AILEKNFtFLSKGGG in SNF2-rel_dom (in vitro)
- FANCE (FA complementation group E): T346 LGLLRLCtWLLALSP in FA_FANCE (in vivo and in vitro); S374 LFLGRILsLTSSASR in FA_FANCE (in vivo and in vitro)
- CAAP1 (caspase activity and apoptosis inhibitor 1): S203 EGDNGMDsDMEEEAD (in vitro)
- RBM26 (RNA binding motif protein 26): T839 TELRRkytELQLEAA (in vitro)
- CDK13 (cyclin dependent kinase 13): S437 RsRsRHssIsPstLT (in vitro)
- SCAF11 (SR-related CTD associated factor 11): S1127 QQsYkRksEQEFsFD (in vitro)
- BUD13 (BUD13 spliceosome associated protein): S18 EYLKRYLsGADAGVD (in vitro)
- PHF8 (PHD finger protein 8): S904 REGtRVAsIEtGLAA (in vitro)
- NUP153 (nucleoporin 153): S297 QMkAkQLsAQSyGVT in Nup153 (in vitro); S330 ADAkRIPsIVssPLN in Nup153 (in vitro)
- ING1 (inhibitor of growth family member 1): S126 LGDTAGNsGKAGADR (in vitro)
- KPNA2 (karyopherin subunit alpha 2): S54 MLkRRNVssFPDDAt in IBB (in vitro)
- KIFC1 (kinesin family member C1): S26 RPLIkAPsQLPLsGs (in vitro)
- CLK3 (CDC like kinase 3): S157 HHCKRyRsPEPDPyL (in vitro)
- EXO1 (exonuclease 1): S746 PGLYkSSsADsLStT (in vivo and in vitro)
- MDM4 (MDM4 regulator of p53): S342 SkLTHSLsTSDITAI (in vitro); S367 PDCRRtIsAPVVRPk (in vivo and in vitro)
- E2F6 (E2F transcription factor 6): S52 EDNVQyVsMRKALKV (in vitro); S12 RPARkLPsLLLDPTE (in vitro)
- RRP12 (ribosomal RNA processing 12 homolog): S1049 AKRHRALsQAAVEEE (in vitro)
- LAMC1 (laminin subunit gamma 1): T258 VTLNRLNtFGDEVFN in Laminin_N (in vitro)
- RBM42 (RNA binding motif protein 42): S406 RAFSRFPsFLKAKVI in RRM_1 (in vitro)
- MAP4 (microtubule associated protein 4): T521 MALGKDVtPPPEtEV (in vivo); T925 PRLSRLAtNtsAPDL (in vitro)
- PPME1 (protein phosphatase methylesterase 1): S15 MHLGRLPsrPPLPGs (in vitro)
- SSBP1 (single stranded DNA binding protein 1): S67 ATNEMWRsGDsEVyQ in SSB (in vitro)
- SRRM2 (serine/arginine repetitive matrix 2): S2280 PrTAVAPsAVNLADP (in vitro); T2252 ArtPAIPtAVNLADS (in vitro); S1499 tPRPRsRsPssPELN (in vitro); S2388 tsPrVPLsAyErVsG (in vitro); S1497 PQtPRPRsRsPssPE (in vitro)
- DDX19B (DEAD-box helicase 19B): S93 sPLYSVksFEELRLK (in vitro)
- TRIP12 (thyroid hormone receptor interactor 12): S1078 SGLARAAskDTISNN (in vitro)
- PABIR1 (PP2A Aalpha (PPP2R1A) and B55A (PPP2R2A) interacting phosphatase regulator 1): S37 GGLRRsNsAPLIHGL (in vivo)
- YBX2 (Y-box binding protein 2): T115 GFINRNDtkEDVFVH in CSD (in vitro)
- INF2 (inverted formin 2): S574 LNWQkLPsNVAREHN in FH2 (in vitro)
- CAMSAP2 (calmodulin regulated spectrin associated protein family member 2): S464 RGITRsIsNEGLtLN (in vitro)
- MCM3 (minichromosome maintenance complex component 3): S160 KtIERRysDLttLVA in MCM_OB (in vitro)
- KPNA1 (karyopherin subunit alpha 1): S18 LKsYKNKsLNPDEMR in IBB (in vitro)
- HNRNPM (heterogeneous nuclear ribonucleoprotein M): S432 HGMDrVGsEIERMGL (in vitro)
- CCDC6 (coiled-coil domain containing 6): S244 QPVsAPPsPRDIsME in DUF2046 (in vitro); S240 EkLDQPVsAPPsPRD in DUF2046 (in vitro)
- PLK1 (polo like kinase 1): T210 YDGERKktLCGtPNy in Pkinase (in vivo and in vitro); S137 LELCRRRsLLELHkR in Pkinase (in vivo and in vitro)
- TFDP1 (transcription factor Dp-1): S23 VFIDQNLsPGkGVVS (in vitro)
- TP53BP1 (tumor protein p53 binding protein 1): S1678 ItsEEERsPAKRGRK (in vitro)
- PRPF3 (pre-mRNA processing factor 3): S161 EERKkQLsFIsPPtP (in vitro)
- PRR5 (proline rich 5): S240 RLLRRsRsGDVLAkN (in vitro)
- TLK2 (tousled like kinase 2): S686 KPFGHNQsQQDILQE in Pkinase (in vitro)
- ZNF395 (zinc finger protein 395): S447 LSPVRSRsLsFSEPQ (in vitro)
- LATS2 (large tumor suppressor kinase 2): S835 GSHVRQDsMEPSDLW in Pkinase (in vivo and in vitro); S408 PVPSRTNsFNSHQPR (in vivo)
- HIVEP1 (HIVEP zinc finger 1): S1749 ASSKRMLsPANsLDI (in vitro)
- HNRNPA2B1 (heterogeneous nuclear ribonucleoprotein A2/B1): T159 krGFGFVtFDDHDPV in RRM_1 (in vitro)
- HCK (HCK proto-oncogene, Src family tyrosine kinase): Y411 RVIEDNEytAREGAk in PK_Tyr_Ser-Thr (in vitro)
- TBC1D4 (TBC1 domain family member 4): S588 RMRGRLGsVDsFERs (in vitro); S485 LVIQRHLssLtDNEQ (in vitro)
- CTTN (cortactin): S298 EKLAkHEsQQDyskG in HS1_rep (in vitro)
- GTF3C1 (general transcription factor IIIC subunit 1): S667 VRLVRNLsEEGLLRL (in vitro)
- ASF1A (anti-silencing function 1A histone chaperone): S166 kLEDAEssNPNLQsL (in vivo and in vitro)
- FANCD2 (FA complementation group D2): S331 KSKGRASsSGNQESS in FancD2 (in vivo and in vitro)
- GOLGA4 (golgin A4): S71 KLQLRVPsVEsLFRs (in vitro)
- PROSER2 (proline and serine rich 2): S43 SSSSRsRsFtLDDEs (in vitro)
- CWC25 (CWC25 spliceosome associated protein): S337 PGYTRKLsAEELERK (in vitro)
- CSNK2B (casein kinase 2 beta): T213 NFksPVktIR_____ (in vitro)
- UIMC1 (ubiquitin interaction motif containing 1): S627 HSEGRLLsFLEQsEH (in vitro)
- ZC3HC1 (zinc finger C3HC-type containing 1): T84 AFFSRVEtFSsLkWA in zf-C3HC (in vitro)
- SIN3A (SIN3 transcription regulator family member A): T434 IRRHPtGttPPVKKK (in vitro)
- NHS (NHS actin remodeling regulator): T401 RKLRRRKtIsGIPRR (in vitro)
- MED1 (mediator complex subunit 1): T704 PEKPKHQtEDDFQRE (in vitro)
- TICRR (TOPBP1 interacting checkpoint and replication regulator): T1898 RPIsRTYtRKKLMGT (in vitro); S1045 RsVQRVHsFQQDKsD (in vitro); S865 NALIRHksIAEVSQN in Treslin_N (in vitro); S1115 KsHQKsLsFskttPR (in vivo); S1894 FSRRRPIsRTYtRKK (in vitro)
- CDC25C (cell division cycle 25C): S216 sGLyRsPsMPENLNR in M-inducer_phosp (in vitro)
- CHTOP (chromatin target of PRMT1): T212 ALArPVLtkEQLDNQ in FoP_duplication (in vitro)
- MATR3 (matrin 3): S195 sFDDrGPsLNPVLDy (in vitro); T150 LQLkRRRtEEGPtLs (in vitro); S4 ____MsksFQQssLs (in vitro)
- RIF1 (replication timing regulatory factor 1): S2205 VNkVRRVsFADPIyQ (in vitro)
- MCM5 (minichromosome maintenance complex component 5): T633 MkLQPFAtEADVEEA in MCM_lid (in vitro)
- RACGAP1 (Rac GTPase activating protein 1): S203 GPVkKTRsIGsAVDQ (in vitro)
- TP73 (tumor protein p73): S47 EVVGGTDssMDVFHL (in vivo and in vitro)
- MYCBP2 (MYC binding protein 2): S3478 TVFQRsYsVVASEYD (in vitro)
- RELA (RELA proto-oncogene, NF-kB subunit): T505 EAITRLVtGAQRPPD (in vivo and in vitro)
- ADD2 (adducin 2): S713 KKKFRtPsFLKKsKK (in vitro)
- EML3 (EMAP like 3): S176 KLSRkAIssANLLVR (in vitro)
- NFKB1 (nuclear factor kappa B subunit 1): S328 INItkPAsVFVQLRR in RHD_dimer (in vivo and in vitro)
- ARHGEF2 (Rho/Rac guanine nucleotide exchange factor 2): S172 LGLRRILsQstDsLN (in vitro)
- ADD3 (adducin 3): S693 KKKFRtPsFLKKNKK (in vitro)
- MYBBP1A (MYB binding protein 1a): S1310 sLVIRsPsLLQsGAk (in vitro)
- RANBP2 (RAN binding protein 2): T1098 QTIGPrNtFNFGsKN (in vitro)
- AURKB (aurora kinase B): S331 HPWVRANsRRVLPPS (in vivo and in vitro)
- XRCC6 (X-ray repair cross complementing 6): S477 RFTYrsDsFENPVLQ in Ku_C (in vitro)
- CTR9 (CTR9 component of Paf1/RNA polymerase II complex): S1081 RRPRRQRsDQDsDsD (in vitro)
- TNK1 (tyrosine kinase non receptor 1): S502 RMKGIsRsLEsVLsL (in vitro)
- MAPT (microtubule associated protein tau): S262 NVKskIGstENLkHQ in Tubulin-binding (in vitro)
- OSBPL11 (oxysterol binding protein like 11): S189 PIsQRRPsQNAIsFF (in vitro)
- PHF2 (PHD finger protein 2): S929 REGtRVAsIETGLAA (in vitro)
- PRRC2B (proline rich coiled-coil 2B): S166 RGSSrLLsFsPEEFP in BAT2_N (in vitro)
- PLRG1 (pleiotropic regulator 1): S119 TkIQRMPsEsAAQsL (in vitro)
- H3C1 (H3 clustered histone 1): T11 kQtArkstGGkAPrk in Histone (in vivo)
- NEK11 (NIMA related kinase 11): S273 SMLNKNPsLRPSAIE in Pkinase (in vivo and in vitro)
- HDLBP (high density lipoprotein binding protein): T8 MSSVAVLtQEsFAEH (in vitro)
- ZBTB11 (zinc finger and BTB domain containing 11): S537 KRKAVPKsAVQQVAQ (in vitro); S511 RSRLRQRsVNEGAyI (in vitro)
- CHEK1 (checkpoint kinase 1): S296 GFskHIQsNLDFsPV (in vivo and in vitro); T382 KRMtRFFtkLDADks (in vivo and in vitro); T378 QRLVKRMtRFFtkLD (in vivo and in vitro); S316 EENVkYsssQPEPRT (in vitro); S291 sEsPsGFskHIQsNL (in vitro)
- POLDIP3 (DNA polymerase delta interacting protein 3): S63 ARQKIGLsDArLKLG (in vitro)
- SENP2 (SUMO specific peptidase 2): S344 GLLRRKVsIIEtKEK (in vitro)
- SNCB (synuclein beta): Y127 EDPPQEEyQEYEPEA (in vivo and in vitro)
- FEN1 (flap structure-specific endonuclease 1): T195 PVLMrHLtAsEAkkL in XPG_I (in vitro)
- STK4 (serine/threonine kinase 4): T340 AVGDEMGtVRVASTM (in vitro)
- FYTTD1 (forty-two-three domain containing 1): T205 KVQAQLNtEQLLDDV in FYTT (in vitro)
- SYK (spleen associated tyrosine kinase): S295 GIISRIKsysFPKPG (in vivo and in vitro)
- BLM (BLM RecQ like helicase): S539 DQNkHtAsINDLERE in BDHCT_assoc (in vitro); T182 sHFVRVStAQKSKKG in BLM_N (in vivo and in vitro); S646 LKHERFQsLSFPHTk in BDHCT_assoc (in vivo and in vitro); S502 HLQksFVsSNWAEtP in BDHCT_assoc (in vivo and in vitro)
- WIZ (WIZ zinc finger): S1129 sLEARsPsDLHIsPL (in vitro)
- MAP2K2 (mitogen-activated protein kinase kinase 2): T59 KRLEAFLtQkAkVGE (in vitro)
- H3-3A (H3.3 histone A): S31 AARksAPsTGGVkkP in Histone (in vivo and in vitro)
- MAP2K1 (mitogen-activated protein kinase kinase 1): T55 KRLEAFLtQkQKVGE (in vitro)
- LMO7 (LIM domain 7): S1510 GIMRRGEsLDNLDsP (in vitro)
- PPP2R5D (protein phosphatase 2 regulatory subunit B'delta): S60 PsSNKRPsNstPPPt (in vivo and in vitro)
- SPEN (spen family transcriptional repressor): T1059 IKLDRLNtVAsPKDC (in vitro)
- DDX24 (DEAD-box helicase 24): S82 KRKAQAVsEEEEEEE (in vitro)
- RPL19 (ribosomal protein L19): T56 LIIRkPVtVHsRARC in Ribosomal_L19e (in vitro); S12 rLQKrLAssVLRCGK in Ribosomal_L19e (in vitro)
- RAVER1 (ribonucleoprotein, PTB binding 1): S700 PLGGQkRsFAHLLPs (in vitro)
- RALY (RALY heterogeneous nuclear ribonucleoprotein): T160 PLVrRVktNVPVkLF (in vitro)
- RASSF1 (Ras association domain family member 1): T38 ALRIARGtACNPtRQ (in vitro); T43 RGtACNPtRQLVPGR (in vitro); S184 PssKKPPsLQDARRG (in vivo and in vitro)
- MDC1 (mediator of DNA damage checkpoint 1): T523 sTtVDINtQVEKEVP (in vitro)
- ANKRD12 (ankyrin repeat domain 12): S76 SRNEERDsDTEKEGP (in vitro)
- SRC (SRC proto-oncogene, non-receptor tyrosine kinase): S51 AdGHRGPsAAFAPAA (in vivo and in vitro); Y530 FTstEPQyQPGENL_ (in vitro); Y419 RLIEDNEytARQGAk in PK_Tyr_Ser-Thr (in vitro)
- CEP170B (centrosomal protein 170B): S655 QGLPVPGsPGGQKWV (in vitro)
- CDK1 (cyclin dependent kinase 1): S208 kPLFHGDsEIDQLFR in Pkinase (in vitro)
- LMNA (lamin A/C): S307 DsLsAQLsQLQkQLA in Filament (in vitro)
- DRG2 (developmentally regulated GTP binding protein 2): S72 VALIGFPsVGKSTFL in MMR_HSR1 (in vitro)
